MNXR194474: steroid C-25 hydroxylase

Reaction: AH2 (MNXM1105763) + 25-hydroxycholest-4-en-3-one (MNXM1119265) = A (MNXM35) + cholest-4-en-3-one (MNXM973) + H2O (WATER)
Not balanced or not checked.
Compounds:
- AH2 (MNXM1105763; chebi:17499), H4*, charge 0, SMILES [H][*]([H])([H])[H]
- 25-hydroxycholest-4-en-3-one (MNXM1119265; chebi:155845), C27H44O2, charge 0, SMILES C[C@H](CCCC(C)(C)O)[C@H]1CC[C@H]2[C@@H]3CCC4=CC(=O)CC[C@]4(C)[C@H]3CC[C@]12C
- A (MNXM35; chebi:13193), H4*, charge 0, SMILES [H][*]([H])([H])[H]
- cholest-4-en-3-one (MNXM973; chebi:16175), C27H44O, charge 0, SMILES CC(C)CCC[C@@H](C)[C@H]1CC[C@H]2[C@@H]3CCC4=CC(=O)CC[C@]4(C)[C@H]3CC[C@]12C
- H2O (WATER; mnx:WATER), H2O, charge 0, SMILES [H]O[H]
EC numbers: 1.17.99.10 (steroid C-25 hydroxylase)

The same reaction in each source database:
- Rhea 65616: cholest-4-en-3-one + A + H2O = 25-hydroxycholest-4-en-3-one + AH2
